Curated chemical-gene interactions, Comparative Toxicogenomics Database
Organism: Danio rerio

Effects on cell and tissue processes:
- [the compound affects larval behavior] which affects chemosensory behavior (PMID 29094189)
- the compound affects larval behavior (PMID 29094189)
- [the compound affects larval behavior] which affects optomotor response (PMID 29094189)

Compound: naphtho(1,2-b)fluoranthene (MeSH C065242)
